Pathway figure: Sweet trap in tumors: aerobic glycolysis and potential targets for therapy
Paper: The sweet trap in tumors: aerobic glycolysis and potential targets for therapy. Li Yu, et al. Oncotarget. 2016 Jun 21;7(25):38908-38926. PMC5122440, F1

Caption: Aldo, aldolase; Eno, enolase; G6PD, glucose-6-phosphate dehydrogenase; GAPDH, glyceraldehyde 3-phosphate dehydrogenase; GLUTs, glucose transporters; HK, hexokinase; LDH, lactate dehydrogenase; MCT, monocarboxylate transporter; PFK, phosphofructokinase; PGI, phosphoglucose isomerase; PGK, phosphoglycerate kinase; PGM, phosphoglycerate mutase; PK, pyruvate kinase; TCA, tricarboxylic acid cycle; TPI, triose phosphate isomerase.
